Pathway figure: Participation of Selected Soluble BMP-2 and BMP-7 Bone Morphogenetic Proteins and Their Soluble Type I ALK-1 and Type II BMPR2 Receptors in Formation and Development of Endometriosis
Paper: Participation of Selected Soluble BMP-2 and BMP-7 Bone Morphogenetic Proteins and Their Soluble Type I ALK-1 and Type II BMPR2 Receptors in Formation and Development of Endometriosis. Joanna Janusz, et al. Biomedicines. 2021 Oct;9(10):1292. PMC8533551, F1
Possible Homo sapiens genes, matched automatically to the figure's text: BMPR2, BMP2, ENG

Caption: Participation of bone morphogenetic proteins and their receptors in the intercellular signaling pathway.
